Curated chemical-gene interactions, Comparative Toxicogenomics Database
Organism: Mus musculus

Interactions in context:
- the compound inhibits the reaction [Cadmium results in increased cleavage of CASP3 protein] (PMID 36983052)
- the compound inhibits the reaction [Thapsigargin results in increased cleavage of CASP3 protein] (PMID 36983052)
- the compound inhibits the reaction [Cadmium results in increased expression of HSPA5 protein] (PMID 36983052)
- the compound inhibits the reaction [Thapsigargin results in increased expression of HSPA5 protein] (PMID 36983052)
- the compound inhibits the reaction [Cadmium results in increased expression of P4HB protein] (PMID 36983052)
- the compound inhibits the reaction [Thapsigargin results in decreased expression of P4HB protein] (PMID 36983052)
- the compound inhibits the reaction [Cadmium results in increased expression of SQSTM1 protein] (PMID 36983052)

Effects on cell and tissue processes:
- the compound inhibits the reaction [[cyclopiazonic acid affects cellular calcium ion homeostasis] which results in increased abundance of Calcium], in Neurons, Cell Line, Tumor, Intracellular Space (PMID 37429421)
- the compound results in decreased cellular metabolic process, in Neurons, Cell Line, Tumor (PMID 37429421)
- the compound inhibits the reaction [[Cadmium affects endoplasmic reticulum calcium ion homeostasis] which results in decreased abundance of Calcium], in Kidney Tubules, Epithelial Cells, Endoplasmic Reticulum (PMID 36983052)
- [the compound affects regulation of mitochondrial membrane potential] which results in increased membrane hyperpolarization, in Neurons, Cell Line, Tumor, Mitochondria (PMID 37429421)
- the compound results in increased membrane hyperpolarization, in Neurons, Cell Line, Tumor, Mitochondria (PMID 37429421)
- the compound affects mitochondrial calcium ion homeostasis, in Neurons, Cell Line, Tumor, Mitochondria (PMID 37429421)
- [the compound affects mitochondrial calcium ion homeostasis] which results in increased abundance of Calcium, in Neurons, Cell Line, Tumor, Mitochondria (PMID 37429421)
- the compound affects mitotic cell cycle process, in Neurons, Cell Line, Tumor (PMID 37429421)
- [the compound affects mitotic cell cycle process] which results in decreased mitotic S phase, in Neurons, Cell Line, Tumor (PMID 37429421)
- [the compound affects mitotic cell cycle process] which results in increased mitotic G1 phase, in Neurons, Cell Line, Tumor (PMID 37429421)
- the compound affects regulation of mitochondrial membrane potential, in Neurons, Cell Line, Tumor, Mitochondria (PMID 37429421)

Compound: CDN1163 (MeSH C000609635)
